3-deoxy-D-manno-octulosonate biosynthesis in Pseudomonas entomophila (strain DSM 28517 / CCUG 61470 / CECT 7985 / L48)

Class: Carbohydrate biosynthesis

Sub-pathway: 3-deoxy-D-manno-octulosonate from D-ribulose 5-phosphate
Step 2 of 3: 2-dehydro-3-deoxyphosphooctonate aldolase, gene kdsA (PSEEN4201), UniProt Q1I645, EC 2.5.1.55
  D-arabinose 5-phosphate + phosphoenolpyruvate + H2O = 3-deoxy-alpha-D-manno-2-octulosonate-8-phosphate + phosphate [RHEA:14053]
  Location: Cytoplasm
  Evidence for the pathway: by sequence model
